Equation: N(6)-dimethylallyladenine + A + H2O = 3-methyl-2-butenal + adenine + AH2
Left side:
- N(6)-dimethylallyladenine [N6-dimethylallyladenine]: CHEBI:17660; formula C10H13N5, charge 0; SMILES CC(C)=CCNc1ncnc2[nH]cnc12
- A [hydrogen acceptor]: CHEBI:13193; formula R, charge 0; SMILES *
- H2O [water]: CHEBI:15377; formula H2O, charge 0; SMILES O
Right side:
- 3-methyl-2-butenal [3-methylbut-2-enal]: CHEBI:15825; formula C5H8O, charge 0; SMILES CC(C)=CC=O
- adenine: CHEBI:16708; formula C5H5N5, charge 0; SMILES Nc1ncnc2[nH]cnc12
- AH2 [hydrogen donor]: CHEBI:17499; formula H2R, charge 0; SMILES [H]*[H]
Reaction SMILES (left to right): CC(C)=CCNC1=NC=NC2=C1N=CN2.*.[H]O[H]>>CC(C)=CC=O.NC1=C2N=CNC2=NC=N1.[H]*[H]
Status: approved, chemically balanced.

Enzymes curated in Swiss-Prot (21 proteins, 5 organisms):
- Arabidopsis thaliana (Mouse-ear cress): CKX1 (O22213; experimental; PMID:20825956); CKX5 (Q67YU0; by similarity); CKX7 (Q9FUJ1; experimental; PMID:20825956); CKX4 (Q9FUJ2; experimental; PMID:14555694); CKX2 (Q9FUJ3; experimental; PMID:14555694); CKX3 (Q9LTS3; experimental; PMID:20825956); CKX6 (Q9LY71; by similarity)
- Oryza sativa subsp. japonica (Rice): CKX8 (A3AVP1; by similarity); CKX1 (Q0JQ12; by similarity); CKX2 (Q4ADV8; physiological direction left-to-right; experimental; PMID:15976269); CKX4 (Q5JLP4; by similarity); CKX10 (Q5Z620; by similarity); CKX5 (Q5ZAY9; by similarity); CKX7 (Q6YW50; by similarity); CKX6 (Q6YW51; by similarity); CKX11 (Q6Z955; experimental; PMID:33448635); CKX9 (Q75K78; experimental; PMID:31235564); CKX3 (Q8LNV6; experimental; PMID:36031806)
- Zea mays (Maize): CKX1 (Q9T0N8; experimental; PMID:11154345)
- Oryza sativa subsp. indica (Rice): CKX8 (A2XVN3; by similarity)
- Triticum aestivum (Wheat): (P58763)

Literature: PMID:11168382, PMID:12721786, PMID:15976269, PMID:14555694, PMID:11154345

Enzyme classification: EC 1.5.99.12, cytokinin dehydrogenase
Gene Ontology function: GO:0019139 cytokinin dehydrogenase activity
Cross-references: MetaCyc 1.5.99.12-RXN; KEGG R05708
Rhea entry RHEA:13625.
